Organism: Arabidopsis thaliana
Source: AGRIS AtRegNet

Targets (12):
- LAC17 (AT5G60020), laccase 17: direct, Taylor-Teeples et al. 2014, PMID 25533953
- PHV (AT1G30490), Homeobox-leucine zipper family protein / lipid-binding START domain-containing protein: direct, Taylor-Teeples et al. 2014, PMID 25533953
- BGLU46 (AT1G61820), beta glucosidase 46: direct, Taylor-Teeples et al. 2014, PMID 25533953
- VND7 (AT1G71930), vascular related NAC-domain protein 7: direct, Taylor-Teeples et al. 2014, PMID 25533953
- FRA8 (AT2G28110), Exostosin family protein: direct, Taylor-Teeples et al. 2014, PMID 25533953
- C4H (AT2G30490), cinnamate-4-hydroxylase: direct, Taylor-Teeples et al. 2014, PMID 25533953
- PHB (AT2G34710), Homeobox-leucine zipper family protein / lipid-binding START domain-containing protein: direct, Taylor-Teeples et al. 2014, PMID 25533953
- IRX9 (AT2G37090), Nucleotide-diphospho-sugar transferases superfamily protein: direct, Taylor-Teeples et al. 2014, PMID 25533953
- MYB83 (AT3G08500), myb domain protein 83: direct, Taylor-Teeples et al. 2014, PMID 25533953
- PGSIP3 (AT4G33330), plant glycogenin-like starch initiation protein 3: direct, Taylor-Teeples et al. 2014, PMID 25533953
- MYB46 (AT5G12870), myb domain protein 46: direct, Taylor-Teeples et al. 2014, PMID 25533953
- IRX6 (AT5G15630), COBRA-like extracellular glycosyl-phosphatidyl inositol-anchored protein family: direct, Taylor-Teeples et al. 2014, PMID 25533953

Regulon: AT1G76880 regulon
Regulator gene: Duplicated homeodomain-like superfamily protein
